dysidenin
Homo sapiens, Comparative Toxicogenomics Database, MeSH C063771

Interactions in context:
- dysidenin inhibits the reaction [SLC5A5 protein results in increased uptake of perrhenate analog] (PMID 12488351)
- dysidenin inhibits the reaction [SLC5A5 protein results in increased uptake of Sodium Iodide analog] (PMID 12488351)
- dysidenin inhibits the reaction [SLC5A5 protein results in increased uptake of Sodium Pertechnetate Tc 99m] (PMID 12488351)
